ACX3, acyl-coenzyme A oxidase 3 (Arabidopsis thaliana)

Lipid-related gene in the LIPID MAPS Proteome Database (LMP009784). Gene ID 837140. UniProt P0CZ23.

Synonyms: acyl-CoA oxidase 3; ATACX3
Alternate names: acyl-coenzyme A oxidase 3
EC Number: 1.3.3.6
Summary: Encodes an acyl-CoA oxidase with specificity for medium chain fatty acids.
Biophysicochemical Properties: Kinetic parameters: KM=3.7 uM for lauroyl-CoA; pH dependence: Optimum pH is 8.5-9.0.;
Catalytic Activity: Acyl-CoA + O(2) = trans-2,3-dehydroacyl-CoA + H(2)O(2).
Cofactor: Name=FAD; Xref=ChEBI:CHEBI:57692;
Function: Catalyzes the desaturation of medium-chain acyl-CoAs to 2-trans-enoyl-CoAs. Active on C8:0- to C14:0-CoA with a maximal activity on C12:0-CoA.
Induction: Not induced by dehydration or abscisic acid (ABA). {ECO:0000269 PubMed:15141068}.
Pathway: Lipid metabolism; peroxisomal fatty acid beta-oxidation.
Similarity: Belongs to the acyl-CoA oxidase family. {ECO:0000305}.
Subcellular Location: Peroxisome {ECO:0000269 PubMed:10918060}.
Tissue Specificity: Most abundant in flowers and senescing rosette leaves. Lower expression in hypocotyls, stems, young rosette leaves, cotyledons, cauline leaves and root tip of young seedlings. {ECO:0000269 PubMed:10859203, ECO:0000269 PubMed:10918060}.
KEGG pathways: Biosynthesis of unsaturated fatty acids; Peroxisome
GO function: acyl-CoA dehydrogenase activity (IEA); acyl-CoA oxidase activity (TAS); flavin adenine dinucleotide binding (IEA)
GO process: fatty acid beta-oxidation (TAS); fatty acid beta-oxidation using acyl-CoA oxidase (IEA); medium-chain fatty acid metabolic process (TAS)
GO component: peroxisome (IEA)
Domains: Acyl-CoA dehydrogenase/oxidase C-terminal; Acyl-CoA dehydrogenase/oxidase, N-terminal and middle domain; Acyl-CoA oxidase; Acyl-CoA oxidase, C-terminal; Acyl-CoA oxidase/dehydrogenase, central domain